menthofuran
organism not stated, Comparative Toxicogenomics Database, MeSH C054487

Menthofuran results in decreased activity of protein:
- CYP2A13 (PMID 22486895)
- CYP2A6 (PMID 10828259)

Interactions in context:
- menthofuran inhibits the reaction [CYP2A13 protein results in increased hydroxylation of coumarin] (PMID 22486895)
- menthofuran inhibits the reaction [CYP2A6 protein results in increased hydroxylation of coumarin] (PMID 22486895)
